A drug

Properties
Component: (Clopidogrel sulfate | Clopidogrel), Aspirin

Efficacy
Antiplatelet

Metabolism
Enzyme: CYP2C19; CYP1A2, CYP2B6, CYP3A4

Interactions
CYP inhibition: CYP2C8

Class
Metabolizing enzyme substrate
DG01892  CYP1A2 substrate
DG02919  CYP2B6 substrate
DG01639  CYP2C19 substrate
DG01633  CYP3A/CYP3A4 substrate
DG02913  CYP3A4 substrate
Metabolizing enzyme inhibitor
DG01641  CYP2C8 inhibitor

The drug described above: Clopidogrel sulfate and aspirin
KEGG drug D10513
Also called: Clopidogrel and acetylsalicyclic acid; Complavin (TN)

Classification
Anatomical Therapeutic Chemical (ATC) classification > B BLOOD AND BLOOD FORMING ORGANS > B01 ANTITHROMBOTIC AGENTS > B01A ANTITHROMBOTIC AGENTS > B01AC Platelet aggregation inhibitors excl. heparin > B01AC30 Combinations
Therapeutic category of drugs in Japan > 3  Agents affecting metabolism > 33  Blood and body fluid agents > 339  Miscellaneous > 3399  Others
Drug groups > Metabolizing enzyme substrate > DG01892  CYP1A2 substrate
Drug groups > Metabolizing enzyme substrate > DG02919  CYP2B6 substrate
Drug groups > Metabolizing enzyme substrate > DG01639  CYP2C19 substrate
Drug groups > Metabolizing enzyme substrate > DG01633  CYP3A/CYP3A4 substrate > DG02913  CYP3A4 substrate
Drug groups > Metabolizing enzyme inhibitor > DG01641  CYP2C8 inhibitor
New drug approvals in Europe [br08329.html] > European public assessment reports (EPAR) authorised medicine
Drug metabolizing enzymes and transporters [br08309.html] > Drug metabolizing enzymes

Comment
Clopidogrel is metabolized to an active metabolite mainly by CYP2C19, and CYP1A2, CYP2B6 and CYP3A4 contribute to the generation of the active metabolite, and Clopidogrel glucuronate conjugate is an inhibitor of CYP2C8.
Therapeutic category: 3399
ATC code: B01AC30
Product: D10513<JP>

Cross-references
PubChem: 172232606
» Japanese version   » Back
